Text mining of the figure suggests these Homo sapiens genes: ADCY2, ADCY3, ADCY5, ADCY6, ADCY8, ADCY9, ADCY10, ADCY4, ADCY1, ADCY7

Caption: The cAMP signaling pathways. (a) 1: The first messenger (red) binds to the G protein-coupled receptor (GPCR). The receptor then changes conformation, leading to the replacement of GDP by GTP on the α subunit of the G protein and inducing the subsequent release of the α subunit from the β and γ subunits of the G protein [,]. 2: The α subunit binds to the catalytic domain of adenylate cyclase (AC). The α subunit can have inhibitory (αi) or stimulating (αs) properties, which will lead to the inhibition or stimulation of AC [,]. The activated AC will convert ATP into cAMP. Isoproterenol induces the conversion of ATP to cAMP following the classical pathway (b) The A1 peptide of cholera toxin (CT) (purple) binds to the complex composed of the GTP-α subunit of the G protein and AC and prevents the G protein from cleaving GTP to GDP, leading to a tremendous increase in cAMP levels [].
Paper: A Tissue-Engineered Human Psoriatic Skin Model to Investigate the Implication of cAMP in Psoriasis: Differential Impacts of Cholera Toxin and Isoproterenol on cAMP Levels of the Epidermis. Mélissa Simard, et al. Int J Mol Sci. 2020 Aug;21(15):5215. PMC7432929, Figure 1
Pathway figure: CAMP signaling pathways
